(R)-4'-Phosphopantothenoyl-L-cysteine (cpd02666) in ModelSEED biochemistry

formula C12H20N2O9PS, charge -3, mass 400.0; SMILES CC(C)(COP(=O)([O-])[O-])[C@@H](O)C(=O)NCCC(=O)N[C@@H](CS)C(=O)[O-]; InChIKey XQYALQVLCNHCFT-CBAPKCEASA-K

Synonyms: (R)-4'-phospho-N-pantothenoyl-L-cysteine; 4'-P-N-pantothenoylcysteine; 4'-phospho-N-pantothenoylcysteine; 4'-phosphopantothenoylcysteine; 4-P-N-pantothenoylcysteine; N-((R)-4-Phosphopantothenoyl)-L-cysteine; N-((R)-4-phosphopantothenoyl)-L-cysteine; N-(-R-4-Phosphopantothenoyl)-L-cysteine

KEGG C04352; MetaCyc R-4-PHOSPHOPANTOTHENOYL-L-CYSTEINE; ChEBI 59458; BiGG 4ppcys

Formed in:
- ATP + L-Cysteine + Phosphopantetheine => ADP + Phosphate + H+ + (R)-4'-Phosphopantothenoyl-L-cysteine (rxn02953, EC 6.3.2.5)
- CTP + L-Cysteine + Phosphopantetheine => PPi + CMP + (R)-4'-Phosphopantothenoyl-L-cysteine (rxn02954, EC 6.3.2.5)
- CTP + L-Cysteine + Phosphopantetheine => Phosphate + H+ + CDP + (R)-4'-Phosphopantothenoyl-L-cysteine (rxn02955, EC 6.3.2.5)
- ATP + N-Pantothenoylcysteine <=> ADP + H+ + (R)-4'-Phosphopantothenoyl-L-cysteine (rxn03047, EC 2.7.1.33)
- CTP + L-Cysteine + 4-phosphopantothenate => PPi + CMP + H+ + (R)-4'-Phosphopantothenoyl-L-cysteine (rxn09177, EC 6.3.2.5)
- CTP + L-Cysteine + 4-phosphopantothenate => Phosphate + H+ + CDP + (R)-4'-Phosphopantothenoyl-L-cysteine (rxn10003)
- ATP + L-Cysteine + Phosphopantetheine => PPi + AMP + (R)-4'-Phosphopantothenoyl-L-cysteine (rxn10624)
- ATP + L-Cysteine + 4-phosphopantothenate => PPi + AMP + H+ + (R)-4'-Phosphopantothenoyl-L-cysteine (rxn12512, EC 6.3.2.5, 6.3.2.51)
- L-Cysteine + (R)-4'-phosphopantothenoyl-cytidylate => CMP + 2 H+ + (R)-4'-Phosphopantothenoyl-L-cysteine (rxn60543)
Consumed in:
- H+ + (R)-4'-Phosphopantothenoyl-L-cysteine => CO2 + Phosphopantetheine (rxn02341, EC 4.1.1.36)
- H2O + H+ + (R)-4'-Phosphopantothenoyl-L-cysteine => CO2 + Cysteamine + 4-phosphopantothenate (rxn44168)